Pathway: heme A biosynthesis
Organism: Cereibacter sphaeroides (strain KD131 / KCTC 12085) (Rhodobacter sphaeroides)

Class: Porphyrin-containing compound metabolism

Sub-pathway: heme A from heme O
Step 1 of 1: Heme A synthase, gene ctaA (RSKD131_3157), UniProt B9KW13, EC 1.17.99.9
  Fe(II)-heme o + 2 A + H2O => Fe(II)-heme a + 2 AH2 [RHEA:63388]
  Cofactors: heme b
  Location: Cell membrane; Multi-pass membrane protein
  Function: Catalyzes the conversion of heme O to heme A by two successive hydroxylations of the methyl group at C8. The first hydroxylation forms heme I, the second hydroxylation results in an unstable dihydroxymethyl group, which spontaneously dehydrates, resulting in the formyl group of heme A.
  Evidence for the pathway: by sequence model
